Operon: cysH to ylnF operon
Species: Bacillus subtilis 168
Database: SubtiWiki

Genes in order:
1. cysH (BSU_15570): phosphoadenosine phosphosulfate sulfotransferase
2. cysP (BSU_15580): sulfate transport in via proton symport
3. sat (BSU_15590): sulfate adenylyltransferase
4. cysC (BSU_15600): adenylyl-sulfate kinase
5. ylnD (BSU_15610): probable uroporphyrin-III C-methyltransferase
6. sirB (BSU_15620): sirohydrochlorin ferrochelatase
7. ylnF (BSU_15630): probably precorrin-2 dehydrogenase

Termination: S-box
Transcription repression: cymR
Sigma factor: sigA
